One subsystem of Casini2022 - Methanothermobacter marburgensis Marburg (BioModels MODEL2211290003), a genome-scale metabolic model of Methanothermobacter marburgensis str. Marburg: 1 reaction and 2 genes.

1. pdxT and pdxS: Pyridoxal 5-phosphate synthase (vitamin B6), EC 4.3.3.6
   D-Glyceraldehyde 3-phosphate, Glyceraldehyde 3-phosphate + L-Glutamine + D-Ribulose 5-phosphate -> L-Glutamate + Intracellular proton, H+_c + 3 water + Phosphate + Pyridoxal 5'-phosphate (PLP)  (cytosol)
   Genes: ISG34_03190 and ISG34_05175

Genes: ISG34_03190, ISG34_05175

Subsystem: Vitamin B6